Ribosomal S6 Kinase 2 (RSK2) Maintains Genomic Stability by Activating the Atm/p53-Dependent DNA Damage Pathway
Ribosomal S6 Kinase 2 (RSK2) Maintains Genomic Stability by Activating the Atm/p53-Dependent DNA Damage Pathway. Han Chi Lim, et al. PLoS One. 2013;8(9):e74334. PMC3781089, F7

RSK2 is phosphorylated at both Ser227 and Thr577 in response to DNA damage. Activated RSK2 translocates to the nucleus and interacts with Atm, thus activating the Atm/p53-dependent DNA damage pathway, as well as p53-controlled cellular events. RSK2 KO relieves AD-induced cell cycle arrest at the G2/M check point and subsequently inhibited the DNA repair process, as indicated by the increased formation of γH2AX foci.

Possible Homo sapiens genes, matched automatically to the figure's text: RPS18, TP53, ATM, RPS6KA3
